Bacteriochlorophyll biosynthesis (light-independent) in Chloroherpeton thalassium (strain ATCC 35110 / GB-78)

Class: Porphyrin-containing compound metabolism

Member: Light-independent protochlorophyllide reductase subunit B, gene bchB (Ctha_1372), UniProt B3QZE2, EC 1.3.7.7
  chlorophyllide a + oxidized 2[4Fe-4S]-[ferredoxin] + 2 ADP + 2 phosphate = protochlorophyllide a + reduced 2[4Fe-4S]-[ferredoxin] + 2 ATP + 2 H2O [RHEA:28202]
  Cofactors: [4Fe-4S] cluster
  Evidence for the pathway: by sequence model
Member: Light-independent protochlorophyllide reductase iron-sulfur ATP-binding protein, gene bchL (Ctha_1371), UniProt B3QZE1, EC 1.3.7.7
  chlorophyllide a + oxidized 2[4Fe-4S]-[ferredoxin] + 2 ADP + 2 phosphate = protochlorophyllide a + reduced 2[4Fe-4S]-[ferredoxin] + 2 ATP + 2 H2O [RHEA:28202]
  Cofactors: [4Fe-4S] cluster
  Function: Component of the dark-operative protochlorophyllide reductase (DPOR) that uses Mg-ATP and reduced ferredoxin to reduce ring D of protochlorophyllide (Pchlide) to form chlorophyllide a (Chlide). This reaction is light-independent. The L component serves as a unique electron donor to the NB-component of the complex, and binds Mg-ATP.
  Evidence for the pathway: by sequence model
Member: Light-independent protochlorophyllide reductase subunit N, gene bchN (Ctha_1373), UniProt B3QZE3, EC 1.3.7.7
  chlorophyllide a + oxidized 2[4Fe-4S]-[ferredoxin] + 2 ADP + 2 phosphate = protochlorophyllide a + reduced 2[4Fe-4S]-[ferredoxin] + 2 ATP + 2 H2O [RHEA:28202]
  Cofactors: [4Fe-4S] cluster
  Function: Component of the dark-operative protochlorophyllide reductase (DPOR) that uses Mg-ATP and reduced ferredoxin to reduce ring D of protochlorophyllide (Pchlide) to form chlorophyllide a (Chlide). This reaction is light-independent. The NB-protein (BchN-BchB) is the catalytic component of the complex.
  Evidence for the pathway: by sequence model
